Reaction: Cinchonamine (MNXM1370980) = Corynantheal (MNXM3241)
Not balanced or not checked.
Compounds:
- Cinchonamine (MNXM1370980; seedM:cpd16530), C19H25N2O, charge 1, SMILES C=C[C@H]1C[NH+]2CCC1C[C@@H]2C1=C(CCO)C2=CC=CC=C2N1
- Corynantheal (MNXM3241; chebi:80695), C19H22N2O, charge 0, SMILES C=C[C@H]1CN2CCC3=C(NC4=CC=CC=C43)[C@@H]2C[C@@H]1CC=O

The same reaction in each source database:
- ModelSEED: 2 H+ + Corynantheal = Cinchonamine

Names: R08498

Source identifiers: ModelSEED rxn12141
MetaNetX MNXR198008
